# Gata1-Snf2h complex

Organism: Mus musculus
Source: CORUM
Purification: coimmunoprecipitation
Reference: PMID 15920471

The interaction between SNF2h and GATA-1 may help explain the observation that knocking down SNF2h expression in primary hematopoietic progenitor cells blocked erythroid differentiation (PMID:14617767).

Subunits (2):
- Gata1 (GATA binding protein 1): Erythroid transcription factor
- Smarca5 (SNF2 related chromatin remodeling ATPase 5): SWI/SNF-related matrix-associated actin-dependent regulator of chromatin subfamily A member 5

Functions: nucleus
